MNXR191317: 3'-phosphoadenylyl-sulfate:desulfo-p-hydroxybenzylglucosinolate sulfotransferase

Reaction: adenosine 3',5'-bisphosphate (MNXM1103458) + Sinalbin (MNXM1112425) = 3'-phosphoadenylyl sulfate (MNXM1104555) + p-Hydroxybenzyldesulphoglucosinolate (MNXM7616)
Mass and charge balanced.
Compounds:
- adenosine 3',5'-bisphosphate (MNXM1103458; chebi:58343), C10H11N5O10P2, charge -4, SMILES NC1=NC=NC2=C1N=CN2[C@@H]1O[C@H](COP(=O)([O-])[O-])[C@@H](OP(=O)([O-])[O-])[C@H]1O
- Sinalbin (MNXM1112425; chebi:9151), C14H19NO10S2, charge 0, SMILES O=S(=O)(O)ON=C(CC1=CC=C(O)C=C1)S[C@@H]1O[C@H](CO)[C@@H](O)[C@H](O)[C@H]1O
- 3'-phosphoadenylyl sulfate (MNXM1104555; chebi:58339), C10H11N5O13P2S, charge -4, SMILES NC1=NC=NC2=C1N=CN2[C@@H]1O[C@H](COP(=O)([O-])OS(=O)(=O)[O-])[C@@H](OP(=O)([O-])[O-])[C@H]1O
- p-Hydroxybenzyldesulphoglucosinolate (MNXM7616; chebi:80982), C14H19NO7S, charge 0, SMILES OC[C@H]1O[C@@H](S/C(CC2=CC=C(O)C=C2)=N\O)[C@H](O)[C@@H](O)[C@@H]1O
EC numbers: 2.8.2.-

The same reaction in each source database:
- KEGG R08662 (3'-phosphoadenylyl-sulfate:desulfo-p-hydroxybenzylglucosinolate sulfotransferase): p-Hydroxybenzyldesulphoglucosinolate + 3'-Phosphoadenylyl sulfate <=> Sinalbin + Adenosine 3',5'-bisphosphate
- ModelSEED rxn14025 (3'-phosphoadenylyl-sulfate:desulfo-p-hydroxybenzylglucosinolate sulfotransferase; 3'-phosphoadenylyl-sulfate:desulfo-p-hydroxybenzylglucosinolatesulfotransferase; R08662): 3-phosphoadenylylsulfate + p-Hydroxybenzyldesulphoglucosinolate = Adenosine 3-5-bisphosphate + H+ + Sinalbin
